S-adenosyl-L-methionine biosynthesis in Bacillus thuringiensis subsp. konkukian (strain 97-27)

Class: Amino-acid biosynthesis

Sub-pathway: S-adenosyl-L-methionine from L-methionine
Step 1 of 1: S-adenosylmethionine synthase, gene metK (BT9727_4500), UniProt Q6HCB4, EC 2.5.1.6
  L-methionine + ATP + H2O = S-adenosyl-L-methionine + phosphate + diphosphate [RHEA:21080]
  Cofactors: Mg(2+), K(+)
  Location: Cytoplasm
  Function: Catalyzes the formation of S-adenosylmethionine (AdoMet) from methionine and ATP. The overall synthetic reaction is composed of two sequential steps, AdoMet formation and the subsequent tripolyphosphate hydrolysis which occurs prior to release of AdoMet from the enzyme.
  Evidence for the pathway: by sequence model
